# BRCC ubiquitin ligase complex
Type: complex
Organism: Homo sapiens
Identifier: SIGNOR-C295
Members: BRCC3, BRCA2, RAD51, BABAM2, BRCA1-BARD1 complex

Targets:
BRCC ubiquitin ligase complex (complex) up-regulates DNA_repair (phenotype) (indirect). PMID 24832651
BRCC ubiquitin ligase complex (complex) acts, with unknown effect, on TP53 by ubiquitination. PMID 14636569